Wnt/beta‐catenin pathway‐related lncRNAs and their interactions in cancers
Crosstalk between long non‐coding RNAs and Wnt/β‐catenin signalling in cancer. Gang Yang, et al. J Cell Mol Med. 2018 Apr;22(4):2062-2070. PMC5867104, F2

The schematic drawing showed possible regulatory network of Wnt/β‐catenin pathway‐related lncRNAs and their interactions in cancers. (A) lncRNAs which activate the Wnt pathway. (B) lncRNAs which suppress the Wnt pathway. Legend:colourized arrows indicate stimulation, colourized “T” indicates suppression, black vertical arrows indicate up‐ or down‐regulation

Possible Homo sapiens genes, matched automatically to the figure's text: CRNDE, HOTAIR, HNRNPK, CASC11, CTNNB1, WNT6, UCA1, HOTTIP, TCF7, FZD8, MEG3
